iLB1027_lipid: Phosphoglycerolipid metabolism (part 2 of 5)
Organism: Phaeodactylum tricornutum CCAP 1055/1
628 reactions and 32 genes.

reaction | equation | compartment | EC | gene rule | PMID
PAPA_STC_PALM_c: Phosphatidate phosphatase (18:0/16:0) | H2O + 1-octadecanoyl-2-hexadecanoyl-sn-glycerol-3-phosphate => 1,2-Diacyl-sn-glycerol(18:0/16:0) + Phosphate | cytosol | - | PHATRDRAFT_43773 or PHATRDRAFT_39949 or PHATRDRAFT_40261 | -
CHOPT_STC_PALM_c: CDP-choline: diacylglycerol choline phosphotransferase (18:0/16:0) | 1,2-Diacyl-sn-glycerol(18:0/16:0) + CDPcholine => CMP + H+ + Phosphatidylcholine(18:0/16:0) | cytosol | - | PHATRDRAFT_37086 or PHATRDRAFT_33864 | -
DAGK_STC_PALM_c: Diacylglycerol kinase(18:0/16:0) | 1,2-Diacyl-sn-glycerol(18:0/16:0) + ATP => ADP + H+ + 1-octadecanoyl-2-hexadecanoyl-sn-glycerol-3-phosphate | cytosol | - | PHATRDRAFT_14202 | -
ETHAPT_STC_PALM_c: CDP-ethanolamine: diacylglycerol ethanolamine phosphotransferase (18:0/16:0) | 1,2-Diacyl-sn-glycerol(18:0/16:0) + CDPethanolamine => CMP + H+ + Phosphatidylethanolamine(18:0/16:0) | cytosol | - | PHATRDRAFT_37086 or PHATRDRAFT_33864 | -
AGPATCOA_STC_HDE_c: 1-Octadecanoyl-sn-glycerol-3-phosphate O-acyltransferase (C16:1(9Z)) (CoA Substrate) | 1-octadecanoyl-sn-glycerol 3-phosphate + Hexadecenoyl-CoA (n-C16:1CoA) => CoA + 1-octadecanoyl-2-9-hexadecenoyl-sn-glycerol-3-phosphate | cytosol | - | PHATRDRAFT_42446 or PHATRDRAFT_54974 | -
PAPA_STC_HDE_c: Phosphatidate phosphatase (18:0/16:1(9Z)) | H2O + 1-octadecanoyl-2-9-hexadecenoyl-sn-glycerol-3-phosphate => 1,2-Diacyl-sn-glycerol(18:0/16:1(9Z)) + Phosphate | cytosol | - | PHATRDRAFT_43773 or PHATRDRAFT_39949 or PHATRDRAFT_40261 | -
CHOPT_STC_HDE_c: CDP-choline: diacylglycerol choline phosphotransferase (18:0/16:1(9Z)) | 1,2-Diacyl-sn-glycerol(18:0/16:1(9Z)) + CDPcholine => CMP + H+ + Phosphatidylcholine(18:0/16:1(9Z)) | cytosol | - | PHATRDRAFT_37086 or PHATRDRAFT_33864 | -
DAGK_STC_HDE_c: Diacylglycerol kinase(18:0/16:1(9Z)) | 1,2-Diacyl-sn-glycerol(18:0/16:1(9Z)) + ATP => ADP + H+ + 1-octadecanoyl-2-9-hexadecenoyl-sn-glycerol-3-phosphate | cytosol | - | PHATRDRAFT_14202 | -
ETHAPT_STC_HDE_c: CDP-ethanolamine: diacylglycerol ethanolamine phosphotransferase (18:0/16:1(9Z)) | 1,2-Diacyl-sn-glycerol(18:0/16:1(9Z)) + CDPethanolamine => CMP + H+ + Phosphatidylethanolamine(18:0/16:1(9Z)) | cytosol | - | PHATRDRAFT_37086 or PHATRDRAFT_33864 | -
AGPATCOA_STC_STC_c: 1-Octadecanoyl-sn-glycerol-3-phosphate O-acyltransferase (C18:0) (CoA Substrate) | 1-octadecanoyl-sn-glycerol 3-phosphate + Octadecanoyl-coa => CoA + 1,2-dioctadecanoyl-sn-glycerol 3-phosphate | cytosol | - | PHATRDRAFT_42446 or PHATRDRAFT_54974 | -
PAPA180: Phosphatidate phosphatase (n-C18:0) | H2O + 1,2-dioctadecanoyl-sn-glycerol 3-phosphate => 1,2-Diacyl-sn-glycerol (dioctadecanoyl, n-C18:0) + Phosphate | cytosol | - | PHATRDRAFT_43773 or PHATRDRAFT_39949 or PHATRDRAFT_40261 | -
CHOPT_STC_STC_c: CDP-choline: diacylglycerol choline phosphotransferase (18:0/18:0) | 1,2-Diacyl-sn-glycerol (dioctadecanoyl, n-C18:0) + CDPcholine => CMP + H+ + Phosphatidylcholine(18:0/18:0) | cytosol | - | PHATRDRAFT_37086 or PHATRDRAFT_33864 | -
DAGK180: Diacylglycerol kinase (n-C18:0) | 1,2-Diacyl-sn-glycerol (dioctadecanoyl, n-C18:0) + ATP => ADP + H+ + 1,2-dioctadecanoyl-sn-glycerol 3-phosphate | cytosol | - | PHATRDRAFT_14202 | -
ETHAPT_STC_STC_c: CDP-ethanolamine: diacylglycerol ethanolamine phosphotransferase (18:0/18:0) | 1,2-Diacyl-sn-glycerol (dioctadecanoyl, n-C18:0) + CDPethanolamine => CMP + H+ + Phosphatidylethanolamine (dioctadecanoyl, n-C18:0) | cytosol | - | PHATRDRAFT_37086 or PHATRDRAFT_33864 | -
AGPATCOA_STC_OLE_c: 1-Octadecanoyl-sn-glycerol-3-phosphate O-acyltransferase (C18:1(9Z)) (CoA Substrate) | 1-octadecanoyl-sn-glycerol 3-phosphate + Octadecenoyl-CoA (n-C18:1CoA) => CoA + 1-octadecanoyl,2-(9Z)-octadecenoyl-sn-glycerol 3-phosphate | cytosol | - | PHATRDRAFT_42446 or PHATRDRAFT_54974 | -
PAPA1801819Z: Phosphatidate phosphatase (18:0/18:1(9Z)) | H2O + 1-octadecanoyl,2-(9Z)-octadecenoyl-sn-glycerol 3-phosphate => 1,2-Diacyl-sn-glycerol (1-octadecanoyl,2-(9Z)-octadecenoyl, 18:0/18:1(9Z)) + Phosphate | cytosol | - | PHATRDRAFT_43773 or PHATRDRAFT_39949 or PHATRDRAFT_40261 | -
CHOPT_STC_OLE_c: CDP-choline: diacylglycerol choline phosphotransferase (18:0/18:1(9Z)) | 1,2-Diacyl-sn-glycerol (1-octadecanoyl,2-(9Z)-octadecenoyl, 18:0/18:1(9Z)) + CDPcholine => CMP + H+ + Phosphatidylcholine(18:0/18:1(9Z)) | cytosol | - | PHATRDRAFT_37086 or PHATRDRAFT_33864 | -
DAGK1801819Z: Diacylglycerol kinase (18:0/18:1(9Z)) | 1,2-Diacyl-sn-glycerol (1-octadecanoyl,2-(9Z)-octadecenoyl, 18:0/18:1(9Z)) + ATP => ADP + H+ + 1-octadecanoyl,2-(9Z)-octadecenoyl-sn-glycerol 3-phosphate | cytosol | - | PHATRDRAFT_14202 | -
ETHAPT1801819Z: CDP-ethanolamine: diacylglycerol ethanolamine phosphotransferase (18:0/18:1(9Z)) | 1,2-Diacyl-sn-glycerol (1-octadecanoyl,2-(9Z)-octadecenoyl, 18:0/18:1(9Z)) + CDPethanolamine => CMP + H+ + Phosphatidylethanolamine (18:0/18:1(9Z)) | cytosol | - | PHATRDRAFT_37086 or PHATRDRAFT_33864 | -
AGPATCOA_STC_EPA_c: 1-Octadecanoyl-sn-glycerol-3-phosphate O-acyltransferase (C20:5(5Z,8Z,11Z,14Z,17Z)) (CoA Substrate) | 1-octadecanoyl-sn-glycerol 3-phosphate + Timnodonyl coenzyme A => CoA + 1-octadecanoyl-2-5,8,11,14,17-eicosapentaenoyl-sn-glycerol-3-phosphate | cytosol | - | PHATRDRAFT_42446 or PHATRDRAFT_54974 | -
PAPA_STC_EPA_c: Phosphatidate phosphatase (18:0/20:5(5Z,8Z,11Z,14Z,17Z)) | H2O + 1-octadecanoyl-2-5,8,11,14,17-eicosapentaenoyl-sn-glycerol-3-phosphate => 1,2-Diacyl-sn-glycerol(18:0/20:5(5Z,8Z,11Z,14Z,17Z)) + Phosphate | cytosol | - | PHATRDRAFT_43773 or PHATRDRAFT_39949 or PHATRDRAFT_40261 | -
CHOPT_STC_EPA_c: CDP-choline: diacylglycerol choline phosphotransferase (18:0/20:5(5Z,8Z,11Z,14Z,17Z)) | 1,2-Diacyl-sn-glycerol(18:0/20:5(5Z,8Z,11Z,14Z,17Z)) + CDPcholine => CMP + H+ + Phosphatidylcholine(18:0/20:5(5Z,8Z,11Z,14Z,17Z)) | cytosol | - | PHATRDRAFT_37086 or PHATRDRAFT_33864 | -
DAGK_STC_EPA_c: Diacylglycerol kinase(18:0/20:5(5Z,8Z,11Z,14Z,17Z)) | 1,2-Diacyl-sn-glycerol(18:0/20:5(5Z,8Z,11Z,14Z,17Z)) + ATP => ADP + H+ + 1-octadecanoyl-2-5,8,11,14,17-eicosapentaenoyl-sn-glycerol-3-phosphate | cytosol | - | PHATRDRAFT_14202 | -
ETHAPT_STC_EPA_c: CDP-ethanolamine: diacylglycerol ethanolamine phosphotransferase (18:0/20:5(5Z,8Z,11Z,14Z,17Z)) | 1,2-Diacyl-sn-glycerol(18:0/20:5(5Z,8Z,11Z,14Z,17Z)) + CDPethanolamine => CMP + H+ + Phosphatidylethanolamine(18:0/20:5(5Z,8Z,11Z,14Z,17Z)) | cytosol | - | PHATRDRAFT_37086 or PHATRDRAFT_33864 | -
AGPATCOA_STC_DHA_c: 1-Octadecanoyl-sn-glycerol-3-phosphate O-acyltransferase (C22:6(4Z,7Z,10Z,13Z,16Z,19Z)) (CoA Substrate) | 1-octadecanoyl-sn-glycerol 3-phosphate + Cervonyl coenzyme A => CoA + 1-octadecanoyl-2-4,7,10,13,16,19-docosahexaenoyl-sn-glycerol-3-phosphate | cytosol | - | PHATRDRAFT_42446 or PHATRDRAFT_54974 | -
PAPA_STC_DHA_c: Phosphatidate phosphatase (18:0/22:6(4Z,7Z,10Z,13Z,16Z,19Z)) | H2O + 1-octadecanoyl-2-4,7,10,13,16,19-docosahexaenoyl-sn-glycerol-3-phosphate => 1,2-Diacyl-sn-glycerol(18:0/22:6(4Z,7Z,10Z,13Z,16Z,19Z)) + Phosphate | cytosol | - | PHATRDRAFT_43773 or PHATRDRAFT_39949 or PHATRDRAFT_40261 | -
CHOPT_STC_DHA_c: CDP-choline: diacylglycerol choline phosphotransferase (18:0/22:6(4Z,7Z,10Z,13Z,16Z,19Z)) | 1,2-Diacyl-sn-glycerol(18:0/22:6(4Z,7Z,10Z,13Z,16Z,19Z)) + CDPcholine => CMP + H+ + Phosphatidylcholine(18:0/22:6(4Z,7Z,10Z,13Z,16Z,19Z)) | cytosol | - | PHATRDRAFT_37086 or PHATRDRAFT_33864 | -
DAGK_STC_DHA_c: Diacylglycerol kinase(18:0/22:6(4Z,7Z,10Z,13Z,16Z,19Z)) | 1,2-Diacyl-sn-glycerol(18:0/22:6(4Z,7Z,10Z,13Z,16Z,19Z)) + ATP => ADP + H+ + 1-octadecanoyl-2-4,7,10,13,16,19-docosahexaenoyl-sn-glycerol-3-phosphate | cytosol | - | PHATRDRAFT_14202 | -
ETHAPT_STC_DHA_c: CDP-ethanolamine: diacylglycerol ethanolamine phosphotransferase (18:0/22:6(4Z,7Z,10Z,13Z,16Z,19Z)) | 1,2-Diacyl-sn-glycerol(18:0/22:6(4Z,7Z,10Z,13Z,16Z,19Z)) + CDPethanolamine => CMP + H+ + Phosphatidylethanolamine(18:0/22:6(4Z,7Z,10Z,13Z,16Z,19Z)) | cytosol | - | PHATRDRAFT_37086 or PHATRDRAFT_33864 | -
G3PAT1819Z_c: Glycerol-3-phosphate: acyl-coa acyltransferase C18:1(9Z) | Glycerol 3-phosphate + Octadecenoyl-CoA (n-C18:1CoA) => 1-octadec-9-enoyl-sn-glycerol 3-phosphate + CoA | cytosol | - | GPT1 | -
AGPATCOA_OLE_MYRS_c: 1-9-Octadecenoyl-sn-glycerol-3-phosphate O-acyltransferase (C14:0) (CoA Substrate) | 1-octadec-9-enoyl-sn-glycerol 3-phosphate + Tetradecanoyl-CoA (n-C14:0CoA) => CoA + 1-9-octadecenoyl-2-tetradecanoyl-sn-glycerol-3-phosphate | cytosol | - | PHATRDRAFT_42446 or PHATRDRAFT_54974 | -
PAPA_OLE_MYRS_c: Phosphatidate phosphatase (18:1(9Z)/14:0) | H2O + 1-9-octadecenoyl-2-tetradecanoyl-sn-glycerol-3-phosphate => 1,2-Diacyl-sn-glycerol(18:1(9Z)/14:0) + Phosphate | cytosol | - | PHATRDRAFT_43773 or PHATRDRAFT_39949 or PHATRDRAFT_40261 | -
CHOPT_OLE_MYRS_c: CDP-choline: diacylglycerol choline phosphotransferase (18:1(9Z)/14:0) | 1,2-Diacyl-sn-glycerol(18:1(9Z)/14:0) + CDPcholine => CMP + H+ + Phosphatidylcholine(18:1(9Z)/14:0) | cytosol | - | PHATRDRAFT_37086 or PHATRDRAFT_33864 | -
DAGK_OLE_MYRS_c: Diacylglycerol kinase(18:1(9Z)/14:0) | 1,2-Diacyl-sn-glycerol(18:1(9Z)/14:0) + ATP => ADP + H+ + 1-9-octadecenoyl-2-tetradecanoyl-sn-glycerol-3-phosphate | cytosol | - | PHATRDRAFT_14202 | -
ETHAPT_OLE_MYRS_c: CDP-ethanolamine: diacylglycerol ethanolamine phosphotransferase (18:1(9Z)/14:0) | 1,2-Diacyl-sn-glycerol(18:1(9Z)/14:0) + CDPethanolamine => CMP + H+ + Phosphatidylethanolamine(18:1(9Z)/14:0) | cytosol | - | PHATRDRAFT_37086 or PHATRDRAFT_33864 | -
AGPATCOA1819Z160: 1-octadec-9-enoyl-sn-glycerol 3-phosphateO-acyltransferase (n-C16:0) (CoA substrate) | 1-octadec-9-enoyl-sn-glycerol 3-phosphate + Palmitoyl-CoA (n-C16:0CoA) => CoA + 1-(9Z)-octadecenoyl,2-hexadecanoyl-sn-glycerol 3-phosphate | cytosol | - | PHATRDRAFT_42446 or PHATRDRAFT_54974 | -
PAPA_OLE_PALM: Phosphatidate phosphatase(18:1(9Z)/16:0) | H2O + 1-(9Z)-octadecenoyl,2-hexadecanoyl-sn-glycerol 3-phosphate => 1,2-Diacyl-sn-glycerol (1-(9Z)-octadecenoyl,2-hexadecanoyl, 18:1(9Z)/16:0) + Phosphate | cytosol | - | PHATRDRAFT_43773 or PHATRDRAFT_39949 or PHATRDRAFT_40261 | -
CHOPT_OLE_PALM_c: CDP-choline: diacylglycerol choline phosphotransferase (18:1(9Z)/16:0) | 1,2-Diacyl-sn-glycerol (1-(9Z)-octadecenoyl,2-hexadecanoyl, 18:1(9Z)/16:0) + CDPcholine => CMP + H+ + Phosphatidylcholine(18:1(9Z)/16:0) | cytosol | - | PHATRDRAFT_37086 or PHATRDRAFT_33864 | -
DAGK_OLE_PALM: Diacylglycerol kinase(18:1(9Z)/16:0) | 1,2-Diacyl-sn-glycerol (1-(9Z)-octadecenoyl,2-hexadecanoyl, 18:1(9Z)/16:0) + ATP => ADP + H+ + 1-(9Z)-octadecenoyl,2-hexadecanoyl-sn-glycerol 3-phosphate | cytosol | - | PHATRDRAFT_14202 | -
ETHAPT_OLE_PALM_c: CDP-ethanolamine: diacylglycerol ethanolamine phosphotransferase (18:1(9Z)/16:0) | 1,2-Diacyl-sn-glycerol (1-(9Z)-octadecenoyl,2-hexadecanoyl, 18:1(9Z)/16:0) + CDPethanolamine => CMP + H+ + Phosphatidylethanolamine(18:1(9Z)/16:0) | cytosol | - | PHATRDRAFT_37086 or PHATRDRAFT_33864 | -
AGPATCOA_OLE_HDE_c: 1-9-Octadecenoyl-sn-glycerol-3-phosphate O-acyltransferase (C16:1(9Z)) (CoA Substrate) | 1-octadec-9-enoyl-sn-glycerol 3-phosphate + Hexadecenoyl-CoA (n-C16:1CoA) => CoA + 1-(9Z)-octadecenoyl,2-(9Z)-hexadecenoyl-sn-glycerol 3-phosphate | cytosol | - | PHATRDRAFT_42446 or PHATRDRAFT_54974 | -
PAPA_OLE_HDE: Phosphatidate phosphatase(18:1(9Z)/16:1(9Z)) | H2O + 1-(9Z)-octadecenoyl,2-(9Z)-hexadecenoyl-sn-glycerol 3-phosphate => 1,2-Diacyl-sn-glycerol (1-(9Z)-octadecenoyl,2-(9Z)-hexadecenoyl, 18:1(9Z)/16:1(9Z)) + Phosphate | cytosol | - | PHATRDRAFT_43773 or PHATRDRAFT_39949 or PHATRDRAFT_40261 | -
CHOPT_OLE_HDE_c: CDP-choline: diacylglycerol choline phosphotransferase (18:1(9Z)/16:1(9Z)) | 1,2-Diacyl-sn-glycerol (1-(9Z)-octadecenoyl,2-(9Z)-hexadecenoyl, 18:1(9Z)/16:1(9Z)) + CDPcholine => CMP + H+ + Phosphatidylcholine(18:1(9Z)/16:1(9Z)) | cytosol | - | PHATRDRAFT_37086 or PHATRDRAFT_33864 | -
DAGK_OLE_HDE: Diacylglycerol kinase(18:1(9Z)/16:1(9Z)) | 1,2-Diacyl-sn-glycerol (1-(9Z)-octadecenoyl,2-(9Z)-hexadecenoyl, 18:1(9Z)/16:1(9Z)) + ATP => ADP + H+ + 1-(9Z)-octadecenoyl,2-(9Z)-hexadecenoyl-sn-glycerol 3-phosphate | cytosol | - | PHATRDRAFT_14202 | -
ETHAPT_OLE_HDE_c: CDP-ethanolamine: diacylglycerol ethanolamine phosphotransferase (18:1(9Z)/16:1(9Z)) | 1,2-Diacyl-sn-glycerol (1-(9Z)-octadecenoyl,2-(9Z)-hexadecenoyl, 18:1(9Z)/16:1(9Z)) + CDPethanolamine => CMP + H+ + Phosphatidylethanolamine(18:1(9Z)/16:1(9Z)) | cytosol | - | PHATRDRAFT_37086 or PHATRDRAFT_33864 | -
AGPATCOA_OLE_STC_c: 1-9-Octadecenoyl-sn-glycerol-3-phosphate O-acyltransferase (C18:0) (CoA Substrate) | 1-octadec-9-enoyl-sn-glycerol 3-phosphate + Octadecanoyl-coa => CoA + 1-9-octadecenoyl-2-octadecanoyl-sn-glycerol-3-phosphate | cytosol | - | PHATRDRAFT_42446 or PHATRDRAFT_54974 | -
PAPA_OLE_STC_c: Phosphatidate phosphatase (18:1(9Z)/18:0) | H2O + 1-9-octadecenoyl-2-octadecanoyl-sn-glycerol-3-phosphate => 1,2-Diacyl-sn-glycerol(18:1(9Z)/18:0) + Phosphate | cytosol | - | PHATRDRAFT_43773 or PHATRDRAFT_39949 or PHATRDRAFT_40261 | -
CHOPT_OLE_STC_c: CDP-choline: diacylglycerol choline phosphotransferase (18:1(9Z)/18:0) | 1,2-Diacyl-sn-glycerol(18:1(9Z)/18:0) + CDPcholine => CMP + H+ + Phosphatidylcholine(18:1(9Z)/18:0) | cytosol | - | PHATRDRAFT_37086 or PHATRDRAFT_33864 | -
DAGK_OLE_STC_c: Diacylglycerol kinase(18:1(9Z)/18:0) | 1,2-Diacyl-sn-glycerol(18:1(9Z)/18:0) + ATP => ADP + H+ + 1-9-octadecenoyl-2-octadecanoyl-sn-glycerol-3-phosphate | cytosol | - | PHATRDRAFT_14202 | -
ETHAPT_OLE_STC_c: CDP-ethanolamine: diacylglycerol ethanolamine phosphotransferase (18:1(9Z)/18:0) | 1,2-Diacyl-sn-glycerol(18:1(9Z)/18:0) + CDPethanolamine => CMP + H+ + Phosphatidylethanolamine(18:1(9Z)/18:0) | cytosol | - | PHATRDRAFT_37086 or PHATRDRAFT_33864 | -
AGPATCOA_OLE_OLE_c: 1-9-Octadecenoyl-sn-glycerol-3-phosphate O-acyltransferase (C18:1(9Z)) (CoA Substrate) | 1-octadec-9-enoyl-sn-glycerol 3-phosphate + Octadecenoyl-CoA (n-C18:1CoA) => CoA + 1,2-dioctadec-9-enoyl-sn-glycerol 3-phosphate | cytosol | - | PHATRDRAFT_42446 or PHATRDRAFT_54974 | -
PAPA181_9: Phosphatidate phosphatase (n-C18 1) | H2O + 1,2-dioctadec-9-enoyl-sn-glycerol 3-phosphate => 1,2-Diacyl-sn-glycerol (dioctadec-9-enoyl, n-C18 1) + Phosphate | cytosol | - | PHATRDRAFT_43773 or PHATRDRAFT_39949 or PHATRDRAFT_40261 | -
CHOPT_OLE_OLE_c: CDP-choline: diacylglycerol choline phosphotransferase (18:1(9Z)/18:1(9Z)) | 1,2-Diacyl-sn-glycerol (dioctadec-9-enoyl, n-C18 1) + CDPcholine => CMP + H+ + Phosphatidylcholine(18:1(9Z)/18:1(9Z)) | cytosol | - | PHATRDRAFT_37086 or PHATRDRAFT_33864 | -
DAGK_OLE_OLE_c: Diacylglycerol kinase(18:1(9Z)/18:1(9Z)) | 1,2-Diacyl-sn-glycerol (dioctadec-9-enoyl, n-C18 1) + ATP => ADP + H+ + 1,2-dioctadec-9-enoyl-sn-glycerol 3-phosphate | cytosol | - | PHATRDRAFT_14202 | -
ETHAPT_OLE_OLE_c: CDP-ethanolamine: diacylglycerol ethanolamine phosphotransferase (18:1(9Z)/18:1(9Z)) | 1,2-Diacyl-sn-glycerol (dioctadec-9-enoyl, n-C18 1) + CDPethanolamine => CMP + H+ + Phosphatidylethanolamine(18:1(9Z)/18:1(9Z)) | cytosol | - | PHATRDRAFT_37086 or PHATRDRAFT_33864 | -
AGPATCOA_OLE_EPA_c: 1-9-Octadecenoyl-sn-glycerol-3-phosphate O-acyltransferase (C20:5(5Z,8Z,11Z,14Z,17Z)) (CoA Substrate) | 1-octadec-9-enoyl-sn-glycerol 3-phosphate + Timnodonyl coenzyme A => CoA + 1-9-octadecenoyl-2-5,8,11,14,17-eicosapentaenoyl-sn-glycerol-3-phosphate | cytosol | - | PHATRDRAFT_42446 or PHATRDRAFT_54974 | -
PAPA_OLE_EPA_c: Phosphatidate phosphatase (18:1(9Z)/20:5(5Z,8Z,11Z,14Z,17Z)) | H2O + 1-9-octadecenoyl-2-5,8,11,14,17-eicosapentaenoyl-sn-glycerol-3-phosphate => 1,2-Diacyl-sn-glycerol(18:1(9Z)/20:5(5Z,8Z,11Z,14Z,17Z)) + Phosphate | cytosol | - | PHATRDRAFT_43773 or PHATRDRAFT_39949 or PHATRDRAFT_40261 | -
CHOPT_OLE_EPA_c: CDP-choline: diacylglycerol choline phosphotransferase (18:1(9Z)/20:5(5Z,8Z,11Z,14Z,17Z)) | 1,2-Diacyl-sn-glycerol(18:1(9Z)/20:5(5Z,8Z,11Z,14Z,17Z)) + CDPcholine => CMP + H+ + Phosphatidylcholine(18:1(9Z)/20:5(5Z,8Z,11Z,14Z,17Z)) | cytosol | - | PHATRDRAFT_37086 or PHATRDRAFT_33864 | -
DAGK_OLE_EPA_c: Diacylglycerol kinase(18:1(9Z)/20:5(5Z,8Z,11Z,14Z,17Z)) | 1,2-Diacyl-sn-glycerol(18:1(9Z)/20:5(5Z,8Z,11Z,14Z,17Z)) + ATP => ADP + H+ + 1-9-octadecenoyl-2-5,8,11,14,17-eicosapentaenoyl-sn-glycerol-3-phosphate | cytosol | - | PHATRDRAFT_14202 | -
ETHAPT_OLE_EPA_c: CDP-ethanolamine: diacylglycerol ethanolamine phosphotransferase (18:1(9Z)/20:5(5Z,8Z,11Z,14Z,17Z)) | 1,2-Diacyl-sn-glycerol(18:1(9Z)/20:5(5Z,8Z,11Z,14Z,17Z)) + CDPethanolamine => CMP + H+ + Phosphatidylethanolamine(18:1(9Z)/20:5(5Z,8Z,11Z,14Z,17Z)) | cytosol | - | PHATRDRAFT_37086 or PHATRDRAFT_33864 | -
AGPATCOA_OLE_DHA_c: 1-9-Octadecenoyl-sn-glycerol-3-phosphate O-acyltransferase (C22:6(4Z,7Z,10Z,13Z,16Z,19Z)) (CoA Substrate) | 1-octadec-9-enoyl-sn-glycerol 3-phosphate + Cervonyl coenzyme A => CoA + 1-9-octadecenoyl-2-4,7,10,13,16,19-docosahexaenoyl-sn-glycerol-3-phosphate | cytosol | - | PHATRDRAFT_42446 or PHATRDRAFT_54974 | -
PAPA_OLE_DHA_c: Phosphatidate phosphatase (18:1(9Z)/22:6(4Z,7Z,10Z,13Z,16Z,19Z)) | H2O + 1-9-octadecenoyl-2-4,7,10,13,16,19-docosahexaenoyl-sn-glycerol-3-phosphate => 1,2-Diacyl-sn-glycerol(18:1(9Z)/22:6(4Z,7Z,10Z,13Z,16Z,19Z)) + Phosphate | cytosol | - | PHATRDRAFT_43773 or PHATRDRAFT_39949 or PHATRDRAFT_40261 | -
CHOPT_OLE_DHA_c: CDP-choline: diacylglycerol choline phosphotransferase (18:1(9Z)/22:6(4Z,7Z,10Z,13Z,16Z,19Z)) | 1,2-Diacyl-sn-glycerol(18:1(9Z)/22:6(4Z,7Z,10Z,13Z,16Z,19Z)) + CDPcholine => CMP + H+ + Phosphatidylcholine(18:1(9Z)/22:6(4Z,7Z,10Z,13Z,16Z,19Z)) | cytosol | - | PHATRDRAFT_37086 or PHATRDRAFT_33864 | -
DAGK_OLE_DHA_c: Diacylglycerol kinase(18:1(9Z)/22:6(4Z,7Z,10Z,13Z,16Z,19Z)) | 1,2-Diacyl-sn-glycerol(18:1(9Z)/22:6(4Z,7Z,10Z,13Z,16Z,19Z)) + ATP => ADP + H+ + 1-9-octadecenoyl-2-4,7,10,13,16,19-docosahexaenoyl-sn-glycerol-3-phosphate | cytosol | - | PHATRDRAFT_14202 | -
ETHAPT_OLE_DHA_c: CDP-ethanolamine: diacylglycerol ethanolamine phosphotransferase (18:1(9Z)/22:6(4Z,7Z,10Z,13Z,16Z,19Z)) | 1,2-Diacyl-sn-glycerol(18:1(9Z)/22:6(4Z,7Z,10Z,13Z,16Z,19Z)) + CDPethanolamine => CMP + H+ + Phosphatidylethanolamine(18:1(9Z)/22:6(4Z,7Z,10Z,13Z,16Z,19Z)) | cytosol | - | PHATRDRAFT_37086 or PHATRDRAFT_33864 | -
G3PAT2055Z8Z11Z14Z17Z_c: Glycerol-3-phosphate: acyl-coa acyltransferase C20:5(5Z,8Z,11Z,14Z,17Z) | Glycerol 3-phosphate + Timnodonyl coenzyme A => 1-(5Z,8Z,11Z,14Z,17Z)-Eicosapentaenoyl-sn-glycerol-3-phosphate + CoA | cytosol | - | GPT1 | -
AGPATCOA_EPA_MYRS_c: 1-5,8,11,14,17-Icosapentaenoyl-sn-glycerol-3-phosphate O-acyltransferase (C14:0) (CoA Substrate) | 1-(5Z,8Z,11Z,14Z,17Z)-Eicosapentaenoyl-sn-glycerol-3-phosphate + Tetradecanoyl-CoA (n-C14:0CoA) => CoA + 1-5,8,11,14,17-eicosapentaenoyl-2-tetradecanoyl-sn-glycerol-3-phosphate | cytosol | - | PHATRDRAFT_42446 or PHATRDRAFT_54974 | -
PAPA_EPA_MYRS_c: Phosphatidate phosphatase (20:5(5Z,8Z,11Z,14Z,17Z)/14:0) | H2O + 1-5,8,11,14,17-eicosapentaenoyl-2-tetradecanoyl-sn-glycerol-3-phosphate => 1,2-Diacyl-sn-glycerol(20:5(5Z,8Z,11Z,14Z,17Z)/14:0) + Phosphate | cytosol | - | PHATRDRAFT_43773 or PHATRDRAFT_39949 or PHATRDRAFT_40261 | -
CHOPT_EPA_MYRS_c: CDP-choline: diacylglycerol choline phosphotransferase (20:5(5Z,8Z,11Z,14Z,17Z)/14:0) | 1,2-Diacyl-sn-glycerol(20:5(5Z,8Z,11Z,14Z,17Z)/14:0) + CDPcholine => CMP + H+ + Phosphatidylcholine(20:5(5Z,8Z,11Z,14Z,17Z)/14:0) | cytosol | - | PHATRDRAFT_37086 or PHATRDRAFT_33864 | -
DAGK_EPA_MYRS_c: Diacylglycerol kinase(20:5(5Z,8Z,11Z,14Z,17Z)/14:0) | 1,2-Diacyl-sn-glycerol(20:5(5Z,8Z,11Z,14Z,17Z)/14:0) + ATP => ADP + H+ + 1-5,8,11,14,17-eicosapentaenoyl-2-tetradecanoyl-sn-glycerol-3-phosphate | cytosol | - | PHATRDRAFT_14202 | -
ETHAPT_EPA_MYRS_c: CDP-ethanolamine: diacylglycerol ethanolamine phosphotransferase (20:5(5Z,8Z,11Z,14Z,17Z)/14:0) | 1,2-Diacyl-sn-glycerol(20:5(5Z,8Z,11Z,14Z,17Z)/14:0) + CDPethanolamine => CMP + H+ + Phosphatidylethanolamine(20:5(5Z,8Z,11Z,14Z,17Z)/14:0) | cytosol | - | PHATRDRAFT_37086 or PHATRDRAFT_33864 | -
AGPATCOA_EPA_PALM_c: 1-5,8,11,14,17-Icosapentaenoyl-sn-glycerol-3-phosphate O-acyltransferase (C16:0) (CoA Substrate) | 1-(5Z,8Z,11Z,14Z,17Z)-Eicosapentaenoyl-sn-glycerol-3-phosphate + Palmitoyl-CoA (n-C16:0CoA) => CoA + 1-5,8,11,14,17-eicosapentaenoyl-2-hexadecanoyl-sn-glycerol-3-phosphate | cytosol | - | PHATRDRAFT_42446 or PHATRDRAFT_54974 | -
PAPA_EPA_PALM_c: Phosphatidate phosphatase (20:5(5Z,8Z,11Z,14Z,17Z)/16:0) | H2O + 1-5,8,11,14,17-eicosapentaenoyl-2-hexadecanoyl-sn-glycerol-3-phosphate => 1,2-Diacyl-sn-glycerol(20:5(5Z,8Z,11Z,14Z,17Z)/16:0) + Phosphate | cytosol | - | PHATRDRAFT_43773 or PHATRDRAFT_39949 or PHATRDRAFT_40261 | -
CHOPT_EPA_PALM_c: CDP-choline: diacylglycerol choline phosphotransferase (20:5(5Z,8Z,11Z,14Z,17Z)/16:0) | 1,2-Diacyl-sn-glycerol(20:5(5Z,8Z,11Z,14Z,17Z)/16:0) + CDPcholine => CMP + H+ + Phosphatidylcholine(20:5(5Z,8Z,11Z,14Z,17Z)/16:0) | cytosol | - | PHATRDRAFT_37086 or PHATRDRAFT_33864 | -
DAGK_EPA_PALM_c: Diacylglycerol kinase(20:5(5Z,8Z,11Z,14Z,17Z)/16:0) | 1,2-Diacyl-sn-glycerol(20:5(5Z,8Z,11Z,14Z,17Z)/16:0) + ATP => ADP + H+ + 1-5,8,11,14,17-eicosapentaenoyl-2-hexadecanoyl-sn-glycerol-3-phosphate | cytosol | - | PHATRDRAFT_14202 | -
CDPDAGS_EPA_PALM_c: CDP-diacylglycerol synthase(20:5(5Z,8Z,11Z,14Z,17Z)/16:0) | CTP + H+ + 1-5,8,11,14,17-eicosapentaenoyl-2-hexadecanoyl-sn-glycerol-3-phosphate => CDP-1,2-diacyl-sn-glycerol(20:5(5Z,8Z,11Z,14Z,17Z)/16:0) + Diphosphate | cytosol | - | PHATRDRAFT_draft559 or PHATRDRAFT_47250 | -
CDIPT_EPA_PALM_c: CDP-diacylglycerol: myo-inositol 3-phosphatidyl transferase (20:5(5Z,8Z,11Z,14Z,17Z)/16:0) | CDP-1,2-diacyl-sn-glycerol(20:5(5Z,8Z,11Z,14Z,17Z)/16:0) + Myo-Inositol => CMP + H+ + Phosphatidylinositol(20:5(5Z,8Z,11Z,14Z,17Z)/16:0) | cytosol | - | PHATRDRAFT_43010 | -
ETHAPT_EPA_PALM_c: CDP-ethanolamine: diacylglycerol ethanolamine phosphotransferase (20:5(5Z,8Z,11Z,14Z,17Z)/16:0) | 1,2-Diacyl-sn-glycerol(20:5(5Z,8Z,11Z,14Z,17Z)/16:0) + CDPethanolamine => CMP + H+ + Phosphatidylethanolamine(20:5(5Z,8Z,11Z,14Z,17Z)/16:0) | cytosol | - | PHATRDRAFT_37086 or PHATRDRAFT_33864 | -
AGPATCOA_EPA_HDE_c: 1-5,8,11,14,17-Icosapentaenoyl-sn-glycerol-3-phosphate O-acyltransferase (C16:1(9Z)) (CoA Substrate) | 1-(5Z,8Z,11Z,14Z,17Z)-Eicosapentaenoyl-sn-glycerol-3-phosphate + Hexadecenoyl-CoA (n-C16:1CoA) => CoA + 1-5,8,11,14,17-eicosapentaenoyl-2-9-hexadecenoyl-sn-glycerol-3-phosphate | cytosol | - | PHATRDRAFT_42446 or PHATRDRAFT_54974 | -
PAPA_EPA_HDE_c: Phosphatidate phosphatase (20:5(5Z,8Z,11Z,14Z,17Z)/16:1(9Z)) | H2O + 1-5,8,11,14,17-eicosapentaenoyl-2-9-hexadecenoyl-sn-glycerol-3-phosphate => 1,2-Diacyl-sn-glycerol(20:5(5Z,8Z,11Z,14Z,17Z)/16:1(9Z)) + Phosphate | cytosol | - | PHATRDRAFT_43773 or PHATRDRAFT_39949 or PHATRDRAFT_40261 | -
CHOPT_EPA_HDE_c: CDP-choline: diacylglycerol choline phosphotransferase (20:5(5Z,8Z,11Z,14Z,17Z)/16:1(9Z)) | 1,2-Diacyl-sn-glycerol(20:5(5Z,8Z,11Z,14Z,17Z)/16:1(9Z)) + CDPcholine => CMP + H+ + Phosphatidylcholine(20:5(5Z,8Z,11Z,14Z,17Z)/16:1(9Z)) | cytosol | - | PHATRDRAFT_37086 or PHATRDRAFT_33864 | -
DAGK_EPA_HDE_c: Diacylglycerol kinase(20:5(5Z,8Z,11Z,14Z,17Z)/16:1(9Z)) | 1,2-Diacyl-sn-glycerol(20:5(5Z,8Z,11Z,14Z,17Z)/16:1(9Z)) + ATP => ADP + H+ + 1-5,8,11,14,17-eicosapentaenoyl-2-9-hexadecenoyl-sn-glycerol-3-phosphate | cytosol | - | PHATRDRAFT_14202 | -
CDPDAGS_EPA_HDE_c: CDP-diacylglycerol synthase(20:5(5Z,8Z,11Z,14Z,17Z)/16:1(9Z)) | CTP + H+ + 1-5,8,11,14,17-eicosapentaenoyl-2-9-hexadecenoyl-sn-glycerol-3-phosphate => CDP-1,2-diacyl-sn-glycerol(20:5(5Z,8Z,11Z,14Z,17Z)/16:1(9Z)) + Diphosphate | cytosol | - | PHATRDRAFT_draft559 or PHATRDRAFT_47250 | -
CDIPT_EPA_HDE_c: CDP-diacylglycerol: myo-inositol 3-phosphatidyl transferase (20:5(5Z,8Z,11Z,14Z,17Z)/16:1(9Z)) | CDP-1,2-diacyl-sn-glycerol(20:5(5Z,8Z,11Z,14Z,17Z)/16:1(9Z)) + Myo-Inositol => CMP + H+ + Phosphatidylinositol(20:5(5Z,8Z,11Z,14Z,17Z)/16:1(9Z)) | cytosol | - | PHATRDRAFT_43010 | -
ETHAPT_EPA_HDE_c: CDP-ethanolamine: diacylglycerol ethanolamine phosphotransferase (20:5(5Z,8Z,11Z,14Z,17Z)/16:1(9Z)) | 1,2-Diacyl-sn-glycerol(20:5(5Z,8Z,11Z,14Z,17Z)/16:1(9Z)) + CDPethanolamine => CMP + H+ + Phosphatidylethanolamine(20:5(5Z,8Z,11Z,14Z,17Z)/16:1(9Z)) | cytosol | - | PHATRDRAFT_37086 or PHATRDRAFT_33864 | -
AGPATCOA_EPA_STC_c: 1-5,8,11,14,17-Icosapentaenoyl-sn-glycerol-3-phosphate O-acyltransferase (C18:0) (CoA Substrate) | 1-(5Z,8Z,11Z,14Z,17Z)-Eicosapentaenoyl-sn-glycerol-3-phosphate + Octadecanoyl-coa => CoA + 1-5,8,11,14,17-eicosapentaenoyl-2-octadecanoyl-sn-glycerol-3-phosphate | cytosol | - | PHATRDRAFT_42446 or PHATRDRAFT_54974 | -
PAPA_EPA_STC_c: Phosphatidate phosphatase (20:5(5Z,8Z,11Z,14Z,17Z)/18:0) | H2O + 1-5,8,11,14,17-eicosapentaenoyl-2-octadecanoyl-sn-glycerol-3-phosphate => 1,2-Diacyl-sn-glycerol(20:5(5Z,8Z,11Z,14Z,17Z)/18:0) + Phosphate | cytosol | - | PHATRDRAFT_43773 or PHATRDRAFT_39949 or PHATRDRAFT_40261 | -
CHOPT_EPA_STC_c: CDP-choline: diacylglycerol choline phosphotransferase (20:5(5Z,8Z,11Z,14Z,17Z)/18:0) | 1,2-Diacyl-sn-glycerol(20:5(5Z,8Z,11Z,14Z,17Z)/18:0) + CDPcholine => CMP + H+ + Phosphatidylcholine(20:5(5Z,8Z,11Z,14Z,17Z)/18:0) | cytosol | - | PHATRDRAFT_37086 or PHATRDRAFT_33864 | -
DAGK_EPA_STC_c: Diacylglycerol kinase(20:5(5Z,8Z,11Z,14Z,17Z)/18:0) | 1,2-Diacyl-sn-glycerol(20:5(5Z,8Z,11Z,14Z,17Z)/18:0) + ATP => ADP + H+ + 1-5,8,11,14,17-eicosapentaenoyl-2-octadecanoyl-sn-glycerol-3-phosphate | cytosol | - | PHATRDRAFT_14202 | -
ETHAPT_EPA_STC_c: CDP-ethanolamine: diacylglycerol ethanolamine phosphotransferase (20:5(5Z,8Z,11Z,14Z,17Z)/18:0) | 1,2-Diacyl-sn-glycerol(20:5(5Z,8Z,11Z,14Z,17Z)/18:0) + CDPethanolamine => CMP + H+ + Phosphatidylethanolamine(20:5(5Z,8Z,11Z,14Z,17Z)/18:0) | cytosol | - | PHATRDRAFT_37086 or PHATRDRAFT_33864 | -
AGPATCOA_EPA_OLE_c: 1-5,8,11,14,17-Icosapentaenoyl-sn-glycerol-3-phosphate O-acyltransferase (C18:1(9Z)) (CoA Substrate) | 1-(5Z,8Z,11Z,14Z,17Z)-Eicosapentaenoyl-sn-glycerol-3-phosphate + Octadecenoyl-CoA (n-C18:1CoA) => CoA + 1-5,8,11,14,17-eicosapentaenoyl-2-9-octadecenoyl-sn-glycerol-3-phosphate | cytosol | - | PHATRDRAFT_42446 or PHATRDRAFT_54974 | -
PAPA_EPA_OLE_c: Phosphatidate phosphatase (20:5(5Z,8Z,11Z,14Z,17Z)/18:1(9Z)) | H2O + 1-5,8,11,14,17-eicosapentaenoyl-2-9-octadecenoyl-sn-glycerol-3-phosphate => 1,2-Diacyl-sn-glycerol(20:5(5Z,8Z,11Z,14Z,17Z)/18:1(9Z)) + Phosphate | cytosol | - | PHATRDRAFT_43773 or PHATRDRAFT_39949 or PHATRDRAFT_40261 | -
DAGK_EPA_OLE_c: Diacylglycerol kinase(20:5(5Z,8Z,11Z,14Z,17Z)/18:1(9Z)) | 1,2-Diacyl-sn-glycerol(20:5(5Z,8Z,11Z,14Z,17Z)/18:1(9Z)) + ATP => ADP + H+ + 1-5,8,11,14,17-eicosapentaenoyl-2-9-octadecenoyl-sn-glycerol-3-phosphate | cytosol | - | PHATRDRAFT_14202 | -
CHOPT_EPA_OLE_c: CDP-choline: diacylglycerol choline phosphotransferase (20:5(5Z,8Z,11Z,14Z,17Z)/18:1(9Z)) | 1,2-Diacyl-sn-glycerol(20:5(5Z,8Z,11Z,14Z,17Z)/18:1(9Z)) + CDPcholine => CMP + H+ + Phosphatidylcholine(20:5(5Z,8Z,11Z,14Z,17Z)/18:1(9Z)) | cytosol | - | PHATRDRAFT_37086 or PHATRDRAFT_33864 | -
ETHAPT_EPA_OLE_c: CDP-ethanolamine: diacylglycerol ethanolamine phosphotransferase (20:5(5Z,8Z,11Z,14Z,17Z)/18:1(9Z)) | 1,2-Diacyl-sn-glycerol(20:5(5Z,8Z,11Z,14Z,17Z)/18:1(9Z)) + CDPethanolamine => CMP + H+ + Phosphatidylethanolamine(20:5(5Z,8Z,11Z,14Z,17Z)/18:1(9Z)) | cytosol | - | PHATRDRAFT_37086 or PHATRDRAFT_33864 | -
AGPATCOA_EPA_EPA_c: 1-5,8,11,14,17-Icosapentaenoyl-sn-glycerol-3-phosphate O-acyltransferase (C20:5(5Z,8Z,11Z,14Z,17Z)) (CoA Substrate) | 1-(5Z,8Z,11Z,14Z,17Z)-Eicosapentaenoyl-sn-glycerol-3-phosphate + Timnodonyl coenzyme A => CoA + 1-5,8,11,14,17-eicosapentaenoyl-2-5,8,11,14,17-eicosapentaenoyl-sn-glycerol-3-phosphate | cytosol | - | PHATRDRAFT_42446 or PHATRDRAFT_54974 | -
PAPA_EPA_EPA_c: Phosphatidate phosphatase (20:5(5Z,8Z,11Z,14Z,17Z)/20:5(5Z,8Z,11Z,14Z,17Z)) | H2O + 1-5,8,11,14,17-eicosapentaenoyl-2-5,8,11,14,17-eicosapentaenoyl-sn-glycerol-3-phosphate => 1,2-Diacyl-sn-glycerol(20:5(5Z,8Z,11Z,14Z,17Z)/20:5(5Z,8Z,11Z,14Z,17Z)) + Phosphate | cytosol | - | PHATRDRAFT_43773 or PHATRDRAFT_39949 or PHATRDRAFT_40261 | -
DAGK_EPA_EPA_c: Diacylglycerol kinase(20:5(5Z,8Z,11Z,14Z,17Z)/20:5(5Z,8Z,11Z,14Z,17Z)) | 1,2-Diacyl-sn-glycerol(20:5(5Z,8Z,11Z,14Z,17Z)/20:5(5Z,8Z,11Z,14Z,17Z)) + ATP => ADP + H+ + 1-5,8,11,14,17-eicosapentaenoyl-2-5,8,11,14,17-eicosapentaenoyl-sn-glycerol-3-phosphate | cytosol | - | PHATRDRAFT_14202 | -
CDPDAGS_EPA_EPA_c: CDP-diacylglycerol synthase(20:5(5Z,8Z,11Z,14Z,17Z)/20:5(5Z,8Z,11Z,14Z,17Z)) | CTP + H+ + 1-5,8,11,14,17-eicosapentaenoyl-2-5,8,11,14,17-eicosapentaenoyl-sn-glycerol-3-phosphate => CDP-1,2-diacyl-sn-glycerol(20:5(5Z,8Z,11Z,14Z,17Z)/20:5(5Z,8Z,11Z,14Z,17Z)) + Diphosphate | cytosol | - | PHATRDRAFT_draft559 or PHATRDRAFT_47250 | -
CDIPT_EPA_EPA_c: CDP-diacylglycerol: myo-inositol 3-phosphatidyl transferase (20:5(5Z,8Z,11Z,14Z,17Z)/20:5(5Z,8Z,11Z,14Z,17Z)) | CDP-1,2-diacyl-sn-glycerol(20:5(5Z,8Z,11Z,14Z,17Z)/20:5(5Z,8Z,11Z,14Z,17Z)) + Myo-Inositol => CMP + H+ + Phosphatidylinositol(20:5(5Z,8Z,11Z,14Z,17Z)/20:5(5Z,8Z,11Z,14Z,17Z)) | cytosol | - | PHATRDRAFT_43010 | -
CHOPT_EPA_EPA_c: CDP-choline: diacylglycerol choline phosphotransferase (20:5(5Z,8Z,11Z,14Z,17Z)/20:5(5Z,8Z,11Z,14Z,17Z)) | 1,2-Diacyl-sn-glycerol(20:5(5Z,8Z,11Z,14Z,17Z)/20:5(5Z,8Z,11Z,14Z,17Z)) + CDPcholine => CMP + H+ + Phosphatidylcholine(20:5(5Z,8Z,11Z,14Z,17Z)/20:5(5Z,8Z,11Z,14Z,17Z)) | cytosol | - | PHATRDRAFT_37086 or PHATRDRAFT_33864 | -
ETHAPT_EPA_EPA_c: CDP-ethanolamine: diacylglycerol ethanolamine phosphotransferase (20:5(5Z,8Z,11Z,14Z,17Z)/20:5(5Z,8Z,11Z,14Z,17Z)) | 1,2-Diacyl-sn-glycerol(20:5(5Z,8Z,11Z,14Z,17Z)/20:5(5Z,8Z,11Z,14Z,17Z)) + CDPethanolamine => CMP + H+ + Phosphatidylethanolamine(20:5(5Z,8Z,11Z,14Z,17Z)/20:5(5Z,8Z,11Z,14Z,17Z)) | cytosol | - | PHATRDRAFT_37086 or PHATRDRAFT_33864 | -
AGPATCOA_EPA_DHA_c: 1-5,8,11,14,17-Icosapentaenoyl-sn-glycerol-3-phosphate O-acyltransferase (C22:6(4Z,7Z,10Z,13Z,16Z,19Z)) (CoA Substrate) | 1-(5Z,8Z,11Z,14Z,17Z)-Eicosapentaenoyl-sn-glycerol-3-phosphate + Cervonyl coenzyme A => CoA + 1-5,8,11,14,17-eicosapentaenoyl-2-4,7,10,13,16,19-docosahexaenoyl-sn-glycerol-3-phosphate | cytosol | - | PHATRDRAFT_42446 or PHATRDRAFT_54974 | -
PAPA_EPA_DHA_c: Phosphatidate phosphatase (20:5(5Z,8Z,11Z,14Z,17Z)/22:6(4Z,7Z,10Z,13Z,16Z,19Z)) | H2O + 1-5,8,11,14,17-eicosapentaenoyl-2-4,7,10,13,16,19-docosahexaenoyl-sn-glycerol-3-phosphate => 1,2-Diacyl-sn-glycerol(20:5(5Z,8Z,11Z,14Z,17Z)/22:6(4Z,7Z,10Z,13Z,16Z,19Z)) + Phosphate | cytosol | - | PHATRDRAFT_43773 or PHATRDRAFT_39949 or PHATRDRAFT_40261 | -
CHOPT_EPA_DHA_c: CDP-choline: diacylglycerol choline phosphotransferase (20:5(5Z,8Z,11Z,14Z,17Z)/22:6(4Z,7Z,10Z,13Z,16Z,19Z)) | 1,2-Diacyl-sn-glycerol(20:5(5Z,8Z,11Z,14Z,17Z)/22:6(4Z,7Z,10Z,13Z,16Z,19Z)) + CDPcholine => CMP + H+ + Phosphatidylcholine(20:5(5Z,8Z,11Z,14Z,17Z)/22:6(4Z,7Z,10Z,13Z,16Z,19Z)) | cytosol | - | PHATRDRAFT_37086 or PHATRDRAFT_33864 | -
DAGK_EPA_DHA_c: Diacylglycerol kinase(20:5(5Z,8Z,11Z,14Z,17Z)/22:6(4Z,7Z,10Z,13Z,16Z,19Z)) | 1,2-Diacyl-sn-glycerol(20:5(5Z,8Z,11Z,14Z,17Z)/22:6(4Z,7Z,10Z,13Z,16Z,19Z)) + ATP => ADP + H+ + 1-5,8,11,14,17-eicosapentaenoyl-2-4,7,10,13,16,19-docosahexaenoyl-sn-glycerol-3-phosphate | cytosol | - | PHATRDRAFT_14202 | -
ETHAPT_EPA_DHA_c: CDP-ethanolamine: diacylglycerol ethanolamine phosphotransferase (20:5(5Z,8Z,11Z,14Z,17Z)/22:6(4Z,7Z,10Z,13Z,16Z,19Z)) | 1,2-Diacyl-sn-glycerol(20:5(5Z,8Z,11Z,14Z,17Z)/22:6(4Z,7Z,10Z,13Z,16Z,19Z)) + CDPethanolamine => CMP + H+ + Phosphatidylethanolamine(20:5(5Z,8Z,11Z,14Z,17Z)/22:6(4Z,7Z,10Z,13Z,16Z,19Z)) | cytosol | - | PHATRDRAFT_37086 or PHATRDRAFT_33864 | -
G3PAT2264Z7Z10Z13Z16Z19Z_c: Glycerol-3-phosphate: acyl-coa acyltransferase C22:6(4Z,7Z,10Z,13Z,16Z,19Z) | Cervonyl coenzyme A + Glycerol 3-phosphate => 1-4,7,10,13,16,19-Docosahexaenoyl-sn-glycerol-3-phosphate + CoA | cytosol | - | GPT1 | -
AGPATCOA_DHA_MYRS_c: 1-4,7,10,13,16,19-Docosahexaenoyl-sn-glycerol-3-phosphate O-acyltransferase (C14:0) (CoA Substrate) | 1-4,7,10,13,16,19-Docosahexaenoyl-sn-glycerol-3-phosphate + Tetradecanoyl-CoA (n-C14:0CoA) => CoA + 1-4,7,10,13,16,19-docosahexaenoyl-2-tetradecanoyl-sn-glycerol-3-phosphate | cytosol | - | PHATRDRAFT_42446 or PHATRDRAFT_54974 | -
PAPA_DHA_MYRS_c: Phosphatidate phosphatase (22:6(4Z,7Z,10Z,13Z,16Z,19Z)/14:0) | H2O + 1-4,7,10,13,16,19-docosahexaenoyl-2-tetradecanoyl-sn-glycerol-3-phosphate => 1,2-Diacyl-sn-glycerol(22:6(4Z,7Z,10Z,13Z,16Z,19Z)/14:0) + Phosphate | cytosol | - | PHATRDRAFT_43773 or PHATRDRAFT_39949 or PHATRDRAFT_40261 | -
CHOPT_DHA_MYRS_c: CDP-choline: diacylglycerol choline phosphotransferase (22:6(4Z,7Z,10Z,13Z,16Z,19Z)/14:0) | 1,2-Diacyl-sn-glycerol(22:6(4Z,7Z,10Z,13Z,16Z,19Z)/14:0) + CDPcholine => CMP + H+ + Phosphatidylcholine(22:6(4Z,7Z,10Z,13Z,16Z,19Z)/14:0) | cytosol | - | PHATRDRAFT_37086 or PHATRDRAFT_33864 | -
DAGK_DHA_MYRS_c: Diacylglycerol kinase(22:6(4Z,7Z,10Z,13Z,16Z,19Z)/14:0) | 1,2-Diacyl-sn-glycerol(22:6(4Z,7Z,10Z,13Z,16Z,19Z)/14:0) + ATP => ADP + H+ + 1-4,7,10,13,16,19-docosahexaenoyl-2-tetradecanoyl-sn-glycerol-3-phosphate | cytosol | - | PHATRDRAFT_14202 | -
ETHAPT_DHA_MYRS_c: CDP-ethanolamine: diacylglycerol ethanolamine phosphotransferase (22:6(4Z,7Z,10Z,13Z,16Z,19Z)/14:0) | 1,2-Diacyl-sn-glycerol(22:6(4Z,7Z,10Z,13Z,16Z,19Z)/14:0) + CDPethanolamine => CMP + H+ + Phosphatidylethanolamine(22:6(4Z,7Z,10Z,13Z,16Z,19Z)/14:0) | cytosol | - | PHATRDRAFT_37086 or PHATRDRAFT_33864 | -
AGPATCOA_DHA_PALM_c: 1-4,7,10,13,16,19-Docosahexaenoyl-sn-glycerol-3-phosphate O-acyltransferase (C16:0) (CoA Substrate) | 1-4,7,10,13,16,19-Docosahexaenoyl-sn-glycerol-3-phosphate + Palmitoyl-CoA (n-C16:0CoA) => CoA + 1-4,7,10,13,16,19-docosahexaenoyl-2-hexadecanoyl-sn-glycerol-3-phosphate | cytosol | - | PHATRDRAFT_42446 or PHATRDRAFT_54974 | -
PAPA_DHA_PALM_c: Phosphatidate phosphatase (22:6(4Z,7Z,10Z,13Z,16Z,19Z)/16:0) | H2O + 1-4,7,10,13,16,19-docosahexaenoyl-2-hexadecanoyl-sn-glycerol-3-phosphate => 1,2-Diacyl-sn-glycerol(22:6(4Z,7Z,10Z,13Z,16Z,19Z)/16:0) + Phosphate | cytosol | - | PHATRDRAFT_43773 or PHATRDRAFT_39949 or PHATRDRAFT_40261 | -
CHOPT_DHA_PALM_c: CDP-choline: diacylglycerol choline phosphotransferase (22:6(4Z,7Z,10Z,13Z,16Z,19Z)/16:0) | 1,2-Diacyl-sn-glycerol(22:6(4Z,7Z,10Z,13Z,16Z,19Z)/16:0) + CDPcholine => CMP + H+ + Phosphatidylcholine(22:6(4Z,7Z,10Z,13Z,16Z,19Z)/16:0) | cytosol | - | PHATRDRAFT_37086 or PHATRDRAFT_33864 | -
DAGK_DHA_PALM_c: Diacylglycerol kinase(22:6(4Z,7Z,10Z,13Z,16Z,19Z)/16:0) | 1,2-Diacyl-sn-glycerol(22:6(4Z,7Z,10Z,13Z,16Z,19Z)/16:0) + ATP => ADP + H+ + 1-4,7,10,13,16,19-docosahexaenoyl-2-hexadecanoyl-sn-glycerol-3-phosphate | cytosol | - | PHATRDRAFT_14202 | -
ETHAPT_DHA_PALM_c: CDP-ethanolamine: diacylglycerol ethanolamine phosphotransferase (22:6(4Z,7Z,10Z,13Z,16Z,19Z)/16:0) | 1,2-Diacyl-sn-glycerol(22:6(4Z,7Z,10Z,13Z,16Z,19Z)/16:0) + CDPethanolamine => CMP + H+ + Phosphatidylethanolamine(22:6(4Z,7Z,10Z,13Z,16Z,19Z)/16:0) | cytosol | - | PHATRDRAFT_37086 or PHATRDRAFT_33864 | -